Curated chemical-gene interactions, Comparative Toxicogenomics Database
Organism: Mus musculus

The compound results in increased mutagenesis of gene:
- Kras (PMID 9659573)

Compound: cyclopenta(c,d)pyrene (MeSH C016328)
